L-valine biosynthesis in Vibrio cholerae serotype O1 (strain ATCC 39315 / El Tor Inaba N16961)

Class: Amino-acid biosynthesis

Sub-pathway: L-valine from pyruvate
Step 2 of 4: Ketol-acid reductoisomerase (NADP(+)), gene ilvC (VC_0162), UniProt Q9KVI4, EC 1.1.1.86
  (2R)-2,3-dihydroxy-3-methylbutanoate + NADP(+) = (2S)-2-acetolactate + NADPH + H(+) [RHEA:22068]
  (2R,3R)-2,3-dihydroxy-3-methylpentanoate + NADP(+) = (S)-2-ethyl-2-hydroxy-3-oxobutanoate + NADPH + H(+) [RHEA:13493]
  Cofactors: Mg(2+)
  Evidence for the pathway: by sequence model
Step 3 of 4: Dihydroxy-acid dehydratase, gene ilvD (VC_0028), UniProt Q9KVW0, EC 4.2.1.9
  (2R)-2,3-dihydroxy-3-methylbutanoate => 3-methyl-2-oxobutanoate + H2O [RHEA:24809]
  (2R,3R)-2,3-dihydroxy-3-methylpentanoate => (S)-3-methyl-2-oxopentanoate + H2O [RHEA:27694]
  Cofactors: [2Fe-2S] cluster, Mg(2+)
  Evidence for the pathway: by sequence model
